MONOMER-12967 (cpd27470) in ModelSEED biochemistry

Synonyms: Nsp11; an [Equine arteritis virus non-structural protein 11]

MetaCyc MONOMER-12967

Formed in:
- MONOMER-12959 <=> MONOMER-12961 + MONOMER-12962 + MONOMER-12963 + MONOMER-12964 + MONOMER-12965 + MONOMER-12966 + MONOMER-12967 + MONOMER-12968 (rxn18085, EC 3.4.21.114)
- MONOMER-12960 <=> MONOMER-12965 + MONOMER-12966 + MONOMER-12967 + MONOMER-12968 (rxn25086, EC 3.4.21.114)
- H2O + MONOMER-12959 <=> MONOMER-12961 + MONOMER-12962 + MONOMER-12963 + MONOMER-12964 + MONOMER-12965 + MONOMER-12966 + MONOMER-12967 + MONOMER-12968 (rxn42759, EC 3.4.21.114)
- H2O + MONOMER-12960 <=> MONOMER-12965 + MONOMER-12966 + MONOMER-12967 + MONOMER-12968 (rxn48278)